CAPN2 (Homo sapiens): relations recorded in PhosphoSitePlus

CAPN2 has its phosphorylation controlled by MAPK1 [PMID 10644690, 11319218, 14993287, 26248159]; MAPK3 [PMID 10644690, 11319218, 14993287, 26248159]; PRKACA [PMID 11909964, 26248159]; SRC [PMID 35697802].